Enzyme: Transferred to 2.5.1.54
EC 4.1.2.15
Class: Lyases > Carbon-carbon lyases > Aldehyde-lyases

## Comment
- Transferred entry: 2-dehydro-3-deoxy-phosphoheptonate aldolase. Now EC 2.5.1.54, 3-deoxy-7-phosphoheptulonate synthase

## History
- EC 4.1.2.15 created 1965, modified 1976, deleted 2002
